R'C(R)SH (cpd11884) in ModelSEED biochemistry

formula CH2R2S, charge 0, mass 48.0; SMILES *C(*)S

KEGG C01525; ChEBI 16520

Consumed in:
- O2 + 4 R'C(R)SH <=> 2 H2O + 2 R'C(R)S-S(R)CR' (rxn05764, EC 1.8.3.2)
- O2 + 2 R'C(R)SH <=> H2O2 + R'C(R)S-S(R)CR' (rxn39257)